SAFB2: innate immunity interactions
Curated in InnateDB. Organism: Homo sapiens.

- BMI1 interacts with SAFB2 (physical association). coimmunoprecipitation, epithelial cell, prostate gland, PMID 24457600; affinity chromatography technology, PMID 24457600
- EZH2 interacts with SAFB2 (physical association). anti bait coimmunoprecipitation, epithelial cell, prostate gland, PMID 24457600; affinity chromatography technology, PMID 24457600
- SUZ12 interacts with SAFB2 (physical association). anti bait coimmunoprecipitation, epithelial cell, prostate gland, PMID 24457600; affinity chromatography technology, PMID 24457600
- ZFP41 interacts with SAFB2 (physical association). anti tag coimmunoprecipitation, epithelial cell, embryonic kidney cell line, PMID 26186194